Pathway: carnitine metabolism
Organism: Salmonella schwarzengrund (strain CVM19633)

Class: Amine and polyamine metabolism

Member: Crotonobetainyl-CoA reductase, gene caiA (SeSA_A0081), UniProt B4TWR6, EC 1.3.8.13
  4-(trimethylamino)butanoyl-CoA + oxidized [electron-transfer flavoprotein] + H(+) = crotonobetainyl-CoA + reduced [electron-transfer flavoprotein] [RHEA:51584]
  Cofactors: FAD
  Location: Cytoplasm
  Function: Catalyzes the reduction of crotonobetainyl-CoA to gamma-butyrobetainyl-CoA.
  Evidence for the pathway: by sequence model
Member: Crotonobetaine/carnitine--CoA ligase, gene caiC (SeSA_A0079), UniProt B4TWR4, EC 6.2.1.48
  4-(trimethylamino)butanoate + ATP + CoA = 4-(trimethylamino)butanoyl-CoA + AMP + diphosphate [RHEA:55960]
  crotonobetaine + ATP + CoA = crotonobetainyl-CoA + AMP + diphosphate [RHEA:30079]
  (R)-carnitine + ATP + CoA = (R)-carnitinyl-CoA + AMP + diphosphate [RHEA:28514]
  Function: Catalyzes the transfer of CoA to carnitine, generating the initial carnitinyl-CoA needed for the CaiB reaction cycle. Also has activity toward crotonobetaine and gamma-butyrobetaine.
  Evidence for the pathway: by sequence model
Member: Carnitinyl-CoA dehydratase, gene caiD (SeSA_A0078), UniProt B4TWR3, EC 4.2.1.149
  (R)-carnitinyl-CoA = crotonobetainyl-CoA + H2O [RHEA:28338]
  Function: Catalyzes the reversible dehydration of L-carnitinyl-CoA to crotonobetainyl-CoA.
  Evidence for the pathway: by sequence model
Member: Carnitine operon protein CaiE, gene caiE (SeSA_A0077), UniProt B4TWR2
  Function: Overproduction of CaiE stimulates the activity of CaiB and CaiD.
  Evidence for the pathway: by sequence model
Member: L-carnitine/gamma-butyrobetaine antiporter, gene caiT (SeSA_A0082), UniProt B4TWR7
  4-(trimethylamino)butanoate(in) + (R)-carnitine(out) = 4-(trimethylamino)butanoate(out) + (R)-carnitine(in) [RHEA:29427]
  Location: Cell inner membrane; Multi-pass membrane protein
  Evidence for the pathway: by sequence model
